Transport systems of one family in the Transporter Classification Database (α-Type Channels).

Protein: NP_734362.1

Substrates: ion
Protein: NP_734136.1

Substrates: ion
Protein: YAS70763.1

Substrates: ion
Protein: YP_008719791.1

The entry described above is Family 1.A.165 (TC 1.A.165).